Possible Homo sapiens genes, matched automatically to the figure's text: SETD2, STAT3, TP53, PRKAG2, PRKAA1, PRKAA2, PRKAB1, PRKAB2, PRKAG1, PRKAG3, SGCG

Caption: Main mechanisms involved in mevalonate (MVA) pathway dysregulation and different cancers associated. MVA pathway is upregulated in several cancers including breast, prostate, pancreatic, lung, esophageal, hepatic, and leukemia. Main mechanisms involved in the dysregulation of MVA pathway include: abnormal regulation of the enzyme hydroxy-methyl-glutaryl-CoA reductase (HMGCR) by different transcription factors such as hypoxia-inducible factor 1 (HIF-1); mutations or abnormal activation of sterol regulatory element-binding proteins (SREBPs); mutations on tumor suppressor proteins such as tumor protein (p53); decreased AMP-activated protein kinase (AMPK) activation; increased activation of signaling pathways such as phosphoinositide 3-kinase (PI3K)—protein kinase B (AKT)—mammalian target of rapamycin complex 1 (mTORC1), Janus Kinase (JAK)/Signal Transducer and Activator of Transcription 3 (STAT3) or Hippo signaling pathway (YAP-TAZ).
Paper: The Mevalonate Pathway, a Metabolic Target in Cancer Therapy. Borja Guerra, et al. Front Oncol. 2021;11:626971. PMC7947625, F2
Pathway figure: Main mechanisms involved in mevalonate (MVA) pathway dysregulation and different cancers associated
